MNXR153241: R05812

Reaction: H(+) (MNXM1) + Cobalt-precorrin 6 (MNXM736810) + NADPH (MNXM738702) = NADP(+) (MNXM5) + Co-precorrin-6B (MNXM733197)
Mass and charge balanced.
Compounds:
- H(+) (MNXM1; mnx:PROTON), H, charge 1, SMILES [H+]
- Cobalt-precorrin 6 (MNXM736810; seedM:cpd08372), C44H45CoN4O16, charge -7, SMILES C[C@]1(CC(=O)[O-])C(CCC(=O)[O-])=C2C[C@@]3(C)C(=CC(=O)[O-])C(CCC(=O)[O-])=C4CC5=[N+]6C(=C(CC(=O)[O-])[C@@]5(C)CCC(=O)[O-])[C@]5(C)N7C(=CC1=[N+]2[Co-2]76[NH+]43)[C@@H](CCC(=O)[O-])[C@]5(C)CC(=O)[O-]
- NADPH (MNXM738702; chebi:57783), C21H26N7O17P3, charge -4, SMILES NC(=O)C1=CN([C@@H]2O[C@H](COP(=O)([O-])OP(=O)([O-])OC[C@H]3O[C@@H](N4C=NC5=C4N=CN=C5N)[C@H](OP(=O)([O-])[O-])[C@@H]3O)[C@@H](O)[C@H]2O)C=CC1
- NADP(+) (MNXM5; chebi:58349), C21H25N7O17P3, charge -3, SMILES NC(=O)C1=CC=C[N+]([C@@H]2O[C@H](COP(=O)([O-])OP(=O)([O-])OC[C@H]3O[C@@H](N4C=NC5=C4N=CN=C5N)[C@H](OP(=O)([O-])[O-])[C@@H]3O)[C@@H](O)[C@H]2O)=C1
- Co-precorrin-6B (MNXM733197; chebi:72780), C44H47CoN4O16, charge -7, SMILES C[C@]1(CC(=O)[O-])C(CCC(=O)[O-])=C2C[C@@]3(C)C(CC(=O)[O-])=C(CCC(=O)[O-])C4=[N+]3[Co-2]35N6C(=CC1=[N+]23)[C@@H](CCC(=O)[O-])[C@](C)(CC(=O)[O-])[C@]6(C)[C@H]1[C@H](CC(=O)[O-])[C@@](C)(CCC(=O)[O-])C(=[N+]15)C4
EC numbers: 1.3.1.54 (precorrin-6A reductase)

The same reaction in each source database:
- ModelSEED rxn04050 (R05812; precorrin-6A reductase): NADPH + 2 H+ + Cobalt-precorrin 6 = NADP + Cobalt-precorrin 6B
